Candidate Homo sapiens genes, from OCR of the figure and alias matching: TPR, VHL, PDGFB, TGFA

Caption: Mutation in the von Hippel–Lindau gene (VHL) induces loss (red ×: HIF-2a is no longer inhibited) of the regulatory tumour suppressor p-VHL and catalyses the “von Hippel–Lindau-hypoxia-inducible factor” VHL-HIF pathway. Increased expression of transcription factor HIF-2α causes (blue arrows) higher levels of growth factors (GFs) VEGF, PDGF-β and TGF-α. Sorafenib and sunitinib block their receptors (in red TKI effects), and the intracellular Ras/Raf/MEK/ERK cascade (sorafenib) thereby inhibiting tumorigenesis and metastasis. Inhibition of GFs leads to a decrease in NO-production and reduced endothelial permeability, resulting in increased vasoconstriction, total peripheral resistance (TPR), and hypertension (red arrow).
Paper: Effects and Side Effects of Using Sorafenib and Sunitinib in the Treatment of Metastatic Renal Cell Carcinoma. Caroline Randrup Hansen, et al. Int J Mol Sci. 2017 Feb;18(2):461. PMC5343994, F1
Pathway figure: Mutation in the von Hippel–Lindau gene (VHL) induces loss (red ×: HIF-2a is no longer inhibited) of the regulatory tumour suppressor p-VHL and catalyses the “von Hippel–Lindau-hypoxia-inducible factor” VHL-HIF pathway
